NUP50 (nucleoporin 50kDa)
Signalling relations curated in SPIKE. Organism: Homo sapiens.

Member of: Nuclear Pore Complex (NPC) (complex)